# DYRK1B
Organism: Homo sapiens
Identifier: Q9Y463
Protein name: Dual specificity tyrosine-phosphorylation-regulated kinase 1B

Regulation collected from pathway and interaction resources:
1. DYRK1B (Dual specificity tyrosine-phosphorylation-regulated kinase 1B) activates DYRK1B [HPRD, HPRD-phos, PhosphoSite, SIGNOR, dbPTM, iPTMnet, phosphoELM; PMID 10910078, 15144186, 17016520, 18212344, 18669648, 19664995, 19901323, 16257974, 26346493, 17389395, 18083107, 18088087, 18220336, 19369195]
2. DCAF7 (DDB1- and CUL4-associated factor 7) activates DYRK1B [HINT, HPRD, IntAct, SIGNOR, SPIKE; PMID 20940704, 32707033, 33961781, 35016035, 14593110, 16189514]
3. MAP2K3 (Dual specificity mitogen-activated protein kinase kinase 3) activates DYRK1B [HINT, HPRD, InnateDB, SIGNOR, SPIKE, Wang; PMID 11980910, 12384504, 17145710]
4. MAPK14 (Mitogen-activated protein kinase 14) inhibits DYRK1B [HPRD, InnateDB, SPIKE, Wang; PMID 10910078, 12384504, 16189514]
5. MAPK1 (Mitogen-activated protein kinase 1) activates DYRK1B [HPRD, InnateDB, PhosphoSite, REACH, RLIMS-P, SIGNOR, iPTMnet; PMID 10910078, 26346493]
6. RANBP9 (Ran-binding protein 9) inhibits DYRK1B [HPRD, InnateDB, IntAct, Lit-BM-17, SIGNOR, SPIKE; PMID 14500717, 17145710]
7. Signalling regulators without a cited paper, each activates DYRK1B: MAPK8 [Wang]
8. CREB1 (Cyclic AMP-responsive element-binding protein 1) induces transcription of DYRK1B [ExTRI, NTNU.Curated; PMID 24590896]
9. Small molecules without a cited paper, each acts on DYRK1B: 5330286 [CancerDrugsDB]
10. Phosphorylation at Tyr271 by DYRK1B [HPRD, KEA, PhosphoSite, SIGNOR, phosphoELM; PMID 10910078]
11. Phosphorylation at Tyr273 by DYRK1B [HPRD, KEA, PhosphoSite, RLIMS-P, SIGNOR, phosphoELM; PMID 10910078, 15144186, 17016520, 18212344, 18669648, 19664995, 19901323, 26346493]
12. Phosphorylation at Ser421 by DYRK1B [PhosphoSite, RLIMS-P; PMID 26346493]; MAPK1 [PhosphoSite, REACH, RLIMS-P, SIGNOR; PMID 26346493]
13. Binding partners, no direction known: LZTS2 [HINT, IntAct, Lit-BM-17; PMID 23602568, 32707033, 33961781]; PAK1 [SPIKE; PMID 20936779]; PCBD2 [Lit-BM-17, SPIKE; PMID 11980910, 17145710]; RB1 [HINT, IntAct, Lit-BM-17; PMID 23602568, 32707033]; RBL1 [HINT, IntAct, Lit-BM-17; PMID 23602568, 32707033]; TROAP [HINT, HuRI, IntAct, Lit-BM-17; PMID 23602568, 32707033, 32296183]

Intercellular roles and location: intracellular, receptor
NetPath pathways: Epidermal growth factor receptor (EGFR); T Cell Receptor (TCR)